Reaction: NAD+ + 2,3-Dihydro-2,3-dihydroxybenzoate <-> NADH + H+ + 2,3-Dihydroxybenzoate (SABIO-RK)